UTP and CTP dephosphorylation I (MetaCyc pathway)

5 reactions in ModelSEED biochemistry, ordered through shared intermediates.

1. H2O + CMP => Phosphate + Cytidine
  Cytidine-5'-monophosphate phosphohydrolase, rxn00363; EC 3.1.3.5, 3.1.3.91; dG'0 -4.2 +/- 0.7 kcal/mol (eQuilibrator)
2. H2O + ATP + L-Glutamine + UTP <=> ADP + Phosphate + L-Glutamate + CTP + 2 H+
  UTP:L-glutamine amido-ligase (ADP-forming), rxn00412; EC 6.3.4.2; dG'0 -5.6 +/- 0.7 kcal/mol (eQuilibrator)
3. 2 H2O + CTP => 2 Phosphate + CMP + 2 H+
  ATP diphosphohydrolase (phosphate-forming), rxn22519; EC 3.6.1.5; dG'0 -15.5 +/- 0.7 kcal/mol (eQuilibrator)
4. 2 H2O + UTP => 2 Phosphate + 2 H+ + UMP
  ATP diphosphohydrolase (phosphate-forming), rxn13414; EC 3.6.1.5; dG'0 -13.3 +/- 1.6 kcal/mol (dGPredictor)
5. H2O + UMP => Phosphate + Uridine
  Uridine 5'-monophosphate phosphohydrolase, rxn00708; EC 3.1.3.5

Classes: Pyrimidine Ribonucleoside Degradation; Pyrimidine Nucleotide Degradation; Nucleoside and Nucleotide Degradation; Degradation/Utilization/Assimilation

Contains: UTP and CTP dephosphorylation II